Compound: Tetrathionate
KEGG compound C02084
Also called: Tetrathionic acid; Disulfanedisulfonate

## Properties
* Formula: H2S4O6
* Exact mass: 225.8734
* Mol weight: 226.28

## Reactions
* 2 Thiosulfate + 2 Ferricytochrome c <=> Tetrathionate + 2 Ferrocytochrome c (R00029, EC 1.8.2.2)
* 2 Thiosulfate + Decylubiquinone <=> Tetrathionate + Decylubiquinol (R07177, EC 1.8.5.2)
* Tetrathionate + 2 e- <=> 2 Thiosulfate (R10150)
* Tetrathionate + H2O <=> Thiosulfate + Sulfur + Sulfate + H+ (R13400, EC 3.12.1.-)

## Pathways
* Sulfur metabolism (map00920)
* Metabolic pathways (map01100)
* Microbial metabolism in diverse environments (map01120)
* Sulfur cycle (map01320)
* Two-component system (map02020)

## Modules
* Sulfur oxidation, tetrathionate intermediate (S4I) pathway, thiosulfate => sulfur + sulfate + thiosulfate (M00984)

## Cross-references
* CAS: 13760-29-7
* PubChem: 5169
* ChEBI: 15226 16853 26936
